Type: complex
Organism: Homo sapiens

Curated causal relations that act on it:
1. COQ3 (Ubiquinone biosynthesis O-methyltransferase, mitochondrial) is a component of [this complex].
  Evidence (PMID 38425362; Homo sapiens): Metabolons are protein assemblies that perform a series of reactions in a metabolic pathway. However, the general importance and aptitude of metabolons for enzyme catalysis remain poorly understood. In animals, biosynthesis of coenzyme Q is currently attributed to ten different proteins, with COQ3, COQ4, COQ5, COQ6, COQ7 and COQ9 forming the iconic COQ metabolon.
2. COQ4 (Ubiquinone biosynthesis protein COQ4 homolog, mitochondrial) is a component of [this complex].
  Evidence (PMID 38425362; Homo sapiens): Metabolons are protein assemblies that perform a series of reactions in a metabolic pathway. However, the general importance and aptitude of metabolons for enzyme catalysis remain poorly understood. In animals, biosynthesis of coenzyme Q is currently attributed to ten different proteins, with COQ3, COQ4, COQ5, COQ6, COQ7 and COQ9 forming the iconic COQ metabolon.
3. COQ5 (2-methoxy-6-polyprenyl-1,4-benzoquinol methylase, mitochondrial) is a component of [this complex].
  Evidence (PMID 38425362; Homo sapiens): Metabolons are protein assemblies that perform a series of reactions in a metabolic pathway. However, the general importance and aptitude of metabolons for enzyme catalysis remain poorly understood. In animals, biosynthesis of coenzyme Q is currently attributed to ten different proteins, with COQ3, COQ4, COQ5, COQ6, COQ7 and COQ9 forming the iconic COQ metabolon.
4. COQ6 (Ubiquinone biosynthesis monooxygenase COQ6, mitochondrial) is a component of [this complex].
  Evidence (PMID 38425362; Homo sapiens): Metabolons are protein assemblies that perform a series of reactions in a metabolic pathway. However, the general importance and aptitude of metabolons for enzyme catalysis remain poorly understood. In animals, biosynthesis of coenzyme Q is currently attributed to ten different proteins, with COQ3, COQ4, COQ5, COQ6, COQ7 and COQ9 forming the iconic COQ metabolon.
5. COQ7 (NADPH-dependent 3-demethoxyubiquinone 3-hydroxylase, mitochondrial) is a component of [this complex].
  Evidence (PMID 38425362; Homo sapiens): Metabolons are protein assemblies that perform a series of reactions in a metabolic pathway. However, the general importance and aptitude of metabolons for enzyme catalysis remain poorly understood. In animals, biosynthesis of coenzyme Q is currently attributed to ten different proteins, with COQ3, COQ4, COQ5, COQ6, COQ7 and COQ9 forming the iconic COQ metabolon.
6. COQ9 (Ubiquinone biosynthesis protein COQ9, mitochondrial) is a component of [this complex].
  Evidence (PMID 38425362; Homo sapiens): Metabolons are protein assemblies that perform a series of reactions in a metabolic pathway. However, the general importance and aptitude of metabolons for enzyme catalysis remain poorly understood. In animals, biosynthesis of coenzyme Q is currently attributed to ten different proteins, with COQ3, COQ4, COQ5, COQ6, COQ7 and COQ9 forming the iconic COQ metabolon.

Regulated entity: CoQ biosynthetic complex
Identifier: SIGNOR-C591
Members: COQ5, COQ3, COQ4, COQ7, COQ9, COQ6